mmu-miR-710
Mus musculus, miRTarBase

Content: experimentally tested microRNA to target interactions; genes are those of the organism named

Weak evidence from HITS-CLIP, PMID 21258322 (7):
- Cercam (cerebral endothelial cell adhesion molecule)
- Chrnb4 (cholinergic receptor, nicotinic, beta polypeptide 4)
- Mrpl45 (mitochondrial ribosomal protein L45)
- Prr5 (proline rich 5 (renal))
- Slc35d2 (solute carrier family 35, member D2)
- Sumf2 (sulfatase modifying factor 2)
- Tmem179 (transmembrane protein 179)

Weak evidence from HITS-CLIP, PMID 23142080 (1):
- Dlgap4 (DLG associated protein 4)

Weak evidence from HITS-CLIP, PMID 23597149 (1):
Acot11

Weak evidence from HITS-CLIP, PMID 25083871 (2):
Plekhm3, Tecpr2
